OR56B4 (olfactory receptor, family 56, subfamily B, member 4)
Signalling relations curated in SPIKE. Organism: Homo sapiens.

- Member of: Olfactory receptors-F56 (family)